MNXR121487: reaction in the MetaNetX namespace

Reaction: a 2-[(omega-methylsulfanyl)alkyl]maleate (MNXM730399) + H2O (WATER) = a 3-[(omega-methylsulfanyl)alkyl]malate (MNXM730401)
Not balanced or not checked.
Compounds:
- a 2-[(omega-methylsulfanyl)alkyl]maleate (MNXM730399; metacycM:CPD-19484), C6H6O4S*, charge -2, SMILES CS[*]C/C(=C/C(=O)[O-])C(=O)[O-]
- H2O (WATER; mnx:WATER), H2O, charge 0, SMILES [H]O[H]
- a 3-[(omega-methylsulfanyl)alkyl]malate (MNXM730401; metacycM:CPD-19483), C6H8O5S*, charge -2, SMILES CS[*]CC(C(=O)[O-])C(O)C(=O)[O-]

The same reaction in each source database:
- MetaCyc RXN-18195: a 2-[(omega-methylsulfanyl)alkyl]maleate + H2O <=> a 3-[(omega-methylsulfanyl)alkyl]malate
- ModelSEED rxn41275: H2O + CPD-19484 = CPD-19483
